# hsa-miR-4722-5p

Organism: Mus musculus
Source: miRTarBase
Content: experimentally tested microRNA to target interactions; genes are those of the organism named

Weak evidence from HITS-CLIP聽, PMID 24038734 (3):
- Dnajc6 (DnaJ heat shock protein family (Hsp40) member C6)
- Hmox1 (heme oxygenase 1)
- Cd99 (CD99 antigen)
